microRNA: dre-miR-138-5p
Species: Danio rerio
Database: miRTarBase
Content: experimentally tested microRNA to target interactions; genes are those of the organism named

Repressed targets with strong evidence (1):
- vcana (versican a): GFP reporter assay, Immunohistochemistry, Luciferase reporter assay, qRT-PCR, in situ hybridization (site AGACUGUUUCCUGUACACCAGCC); GFP reporter assay, Immunohistochemistry, Luciferase reporter assay, qRT-PCR, in situ hybridization, Other; PMID 19004786, 20140609
